Disease: Mandibuloacral dysplasia
KEGG disease H00665
Category: Congenital malformation

Mandibuloacral dysplasia (MAD) is an autosomal recessive disorder characterized by postnatal growth retardation, hypoplasia of the mandible and clavicles, acro-osteolysis, and partial lipodystrophy. Affected individuals have a normal appearance at birth, then progressively develop dysmorphic skeletal features. Mutations in LMNA or ZMPSTE24 are responsible for the disorder. Recently, a novel MAD progeroid syndrome due to recessive mutations in MTX2 has been reported. MTX2 encodes an outer mitochondrial membrane protein.

Genes:
  (MADA) LMNA (lamin A/C)
  (MADB) ZMPSTE24 (zinc metallopeptidase STE24)
  (MDPS) MTX2 (metaxin 2)

Pathways:
  Cytoskeleton in muscle cells (hsa04820)

Networks:
  Cytoskeleton in muscle cells (nt06539)

Parent group:
  Lipodystrophy
  Progeroid laminopathy

Subgroups:
  Mandibuloacral dysplasia progeroid syndrome (MDPS)

Classification:
  Human diseases in ICD-11 classification > 20 Developmental anomalies > Multiple developmental anomalies or syndromes > LD27  Syndromes with skin or mucosal anomalies as a major feature
  Pathway-based classification of diseases > Cellular processes > nt06539  Cytoskeleton in muscle cells

Cross-references:
  ICD-11: LD27.60
  MeSH: C535705 C535706
  OMIM: 248370 608612 619127

References:
  Worman HJ et al. Diseases of the nuclear envelope. Cold Spring Harb Perspect Biol 2:a000760 (2010) doi:10.1101/cshperspect.a000760
  Worman HJ and Bonne G. "Laminopathies": a wide spectrum of human diseases. Exp Cell Res 313:2121-33 (2007) doi:10.1016/j.yexcr.2007.03.028
  Jacob KN and Garg A. Laminopathies: multisystem dystrophy syndromes. Mol Genet Metab 87:289-302 (2006) doi:10.1016/j.ymgme.2005.10.018
  Novelli G et al. Mandibuloacral dysplasia is caused by a mutation in LMNA-encoding lamin A/C. Am J Hum Genet 71:426-31 (2002) PMID:12075506 [MADA]
  Ahmad Z et al. Early onset mandibuloacral dysplasia due to compound heterozygous mutations in ZMPSTE24. Am J Med Genet A 152A:2703-10 (2010) PMID:20814950 [MADB]
  Elouej S et al. Loss of MTX2 causes mandibuloacral dysplasia and links mitochondrial dysfunction to altered nuclear morphology. Nat Commun 11:4589 (2020) PMID:32917887 [MDPS]
